Data on one enzyme class from the literature (BRENDA) (part 2 of 28)
Reaction and mechanism in Homo sapiens: ATP + a [protein]-(L-serine/L-threonine) = ADP + a [protein]-(L-serine/L-threonine) phosphate (catalytic mechanism and regulation of PKN) [Mukai 2003]; ATP + a [protein]-(L-serine/L-threonine) = ADP + a [protein]-(L-serine/L-threonine) phosphate (the CK1 family shows a strong preference both in vitro and in vivo for primed, pre-phosphorylated substrates. CK1 family members prefer acidic substrates in vitro, most notably those with acidic residues in the N-3 position, e.g. D-X-X-S/T. The most effective motif contains a phospho-residue in the N-3 position, such as pS/pT-X-X-S/T, where pS/pT refers to a phospho-serine or phospho-threonine, X refers to any amino acid, and the underlined residues refer to the target site) [Cheong 2011]
Natural substrates and products in Homo sapiens: ATP + protein -> ADP + protein tyrosine phosphate (phosphorylates and inactivates the actin binding/depolymerizing factor cofilin and induces actin cytoskeletal changes) [Edwards 1999]; LIM-kinase 1 hemizygosity is implicated in impaired visuospatial constructive cognition [Frangiskakis 1996]; LIMK may be involved in developmental or oncogenic processes through interactions with LIM-containing proteins [Mizuno 1994]; LIMK1 may be particularly relevant when explaining cognitive defects observed in WS patients [Osborne 1996]; K+-channel activation by all three isoforms of serum-dependent and glucocorticoid-dependent protein kinase SGK [Gamper 2002]; AKT1 gene is not a major contributor to susceptibility to type II diabetes mellitus in Ashkenazi Jews [Matsubara 2001]; the enzyme acts in concert with Akt to propagate the effects of PI3K activation within the nucleus and to mediate the biological outputs of PI3K signaling, including cell survival and cell cycle progression [Brunet 2001]; deranged transcriptional regulation of cell-volume-sensitive kinase hSGK in diabetic nephropathy [Lang 2000]; transcript levels are strongly altered during anisotonic and isotonic cell volume changes [Waldegger 1997]; AKT2 may contribute to the pathogenesis of ovarian carcinomas [Cheng 1992]; mutations in the ribosomal S6 kinase (Rsk-2) gene are associated with Coffin-Lowry syndrome, an X-linked disorder characterized by facial dysmorphism, digit abnormalities and severe psychomotor retardation [Abidi 1999, Trivier 1996]; additional information; comment, then products: mutations in the ribosomal S6 kinase (Rsk-2) gene are associated with Coffin-Lowry syndrome, an X-linked disorder characterized by facial dysmorphism, digit abnormalities and severe psychomotor retardation (not stated) [Jacquot 1998]; inherited defects in insulin-stimulated activation of muscle glycogen synthesis in patients with insulin-resistant NIDDM may be located further upstream of ISPK-1 in the insulin action cascade [Bjorbaek 1995]; T-PK may have specialized functions in different areas of central nervous system. Alterations of this complex expression pattern can be responsible for the mental status impairment observed in myotonic dystrophy patients [Gennarelli 1995]; enzyme may have a role in the development of mental symptoms in severe cases of myotonic dystrophy [Shaw 1993]; decreased expression of myotonin-protein kinase messenger RNA and protein in adult form of myotonic dystrophy [Fu 1993]

Enzyme: EC 2.7.11.1: non-specific serine/threonine protein kinase.
Protein in Homo sapiens: TTN (Q8WZ42) [Labeit 1995, Gautel 1995]; STK4 (Q13043), STK3 (Q13188) [Taylor 1996]; NEK2 (P51955), NEK3 (P51956), STK3 (Q13188) [Schultz 1994, Schultz 1993]; BUB1 (O43683) [Pangilinan 1997, Ouyang 1998]; BUB1 (O43683), BUB1B (O60566) [Cahill 1999, Taylor 1998, Cahill 1998]; BUB1B (O60566) [Davenport 1999, Chan 1998]; STK16 (O75716) [Ohta 2000, Berson 1999, Ligos 1998]; CDC7 (O00311) [Hess 1998, Jiang 1997, Sato 1997, Dick 2020]; STK31 (Q9BXU1) [Wang 2001b]; studied in [Aoki 2004, Bain 2003, Hofmann 2003, Mottet 2005, Cho 2003, Tamaskovic 2003, Roosbeek 2004, Hernandez 2004, Cho 2004, Stoothoff 2005, Kenyon 2003, Zhang 2006, Coito 2004, Auer 2005, Lambourne 2005, Willets 2003, Pagano 2006, Duncan 2008, Haraga 2006, Laramas 2007, Guerra 2006, Foster 2006, Caples 2006, Kotliarova 2008, Mills 2008]; studied in [Oh 2008, Keshwani 2008, Chen 2008, Brown 2010, Bialik 2010, Swords 2010, Anand 2009, Bi 2009, Lee 2010, Eiseler 2009, Cheong 2011, Lin C.; Tsai S.C.; Tseng M.T.; Peng S.F.; Kuo S.C.; Lin M.W.; Hsu Y.M.; Lee M.R.; Amagaya S.; Huang W.W.; Wu T.S.; Yang J.S. 2013, Calamaras 2012, Asano 2011, Hu 2015, Kim 2016, Enerbaeck 2015a, Mohl 2016a, Chan 2016, Cerda 2015a, Herhaus 2015a, An 2013a, Chai 2015a, Enerbaeck 2015b, Mohl 2016b]; studied in [Cerda 2015b, Herhaus 2015b, Chai 2015b, Kim 2020]; TSSK4 (Q6SA08) [Chen 2005]; at least 3 different isozymes PKNalpha/PKN-1/PAK-1, PKNbeta, and PRK2/PKNgamma/PAK-2 [Mukai 2003]; TSSK6 (Q9BXA6) [Spiridonov 2005]; constitutive enzyme [Ahn 2006, Bolanos-Garcia 2006]; Q6E0B2 (small intestine SPAK-like kinase; intestinal inflammation-associated colonic epithelial isozyme) [Yan 2007]; isozymes alpha, beta, gamma1, gamm2, gamma3, delta, and epsilon [Price 2006]; isozyme CKIdelta [Hanger 2007]; AKT1 (P31749), AKT2 (P31751), AKT3 (Q9Y243) [Cozzone 2008]; STK38 (Q15208) [Enomoto 2008, Fukasawa 2015a, Fukasawa 2015b]; AURKA (O14965) [Aliagas-Martin 2009]; ULK3 (Q6PHR2) (gene ULK3) [Maloverjan 2010]; PIK3CA (P42336) (subunit p110alpha) [Matheny 2016]; PIK3CG (P48736) (isozyme PI3Kgamma) [Watson 2016]; PRKDC (P78527), ATM (Q13315), ATR (Q13535), SMG1 (Q96Q15) [Sommer 2013]; PIK3CD (O00329) (isozyme PI3Kdelta) [Somoza 2015]; PIK3CA (P42336) (isozyme PI3Kalpha) [Thomas 2013]; BRAF (P15056) [Aramini 2015]; PIM1 (P11309) [An 2013b]; CDK5 (Q00535) [Roach 2018]; TSSK2 (Q96PF2) [Hawkinson 2017]; ATM (Q13315), ATR (Q13535), EIF2AK3 (Q9NZJ5) [Rozpedek 2019]; PAK4 (O96013), PAK1 (Q13153) [Su 2020]

References:
[Edwards 1999] Edwards, D.C.; Gill, G.N. Structural features of LIM kinase that control effects on the actin cytoskeleton (1999), J. Biol. Chem., 274, 11352-11361.
[Frangiskakis 1996] Frangiskakis, J.M.; Ewart, A.K.; Morris, C.A.; Mervis, C.B.; Bertrand, J.; Robinson, B.F.; Klein, B.P.; Ensing, G.J.; Everett, L.A.; Green, E.D.; Proschel, C.; Gutowski, N.J.; Noble, M.; Atkinson, D.L.; Odelberg, S.J.; Keating, M.T. LIM-kinase1 hemizygosity implicated in impaired visuospatial constructive cognition (1996), Cell, 86, 59-69.
[Mizuno 1994] Mizuno, K.; Okano, I.; Ohashi, K.; Nunoue, K.; Kuma, K.; Miyata, T.; Nakamura, T. Identification of a human cDNA encoding a novel protein kinase with two repeats of the LIM/double zinc finger motif (1994), Oncogene, 9, 1605-1612.
[Osborne 1996] Osborne, L.R.; Martindale, D.; Scherer, S.W.; Shi, X.M.; Huizenga, J.; Heng, H.H.; Costa, T.; Pober, B.; Lew, L.; Brinkman, J.; Rommens, J.; Koop, B.; Tsui, L.C. Identification of genes from a 500-kb region at 7q11.23 that is commonly deleted in Williams syndrome patients (1996), Genomics, 36, 328-336.
[Gamper 2002] Gamper, N.; Fillon, S.; Feng, Y.; Friedrich, B.; Lang, P.A.; Henke, G.; Huber, S.M.; Kobayashi, T.; Cohen, P.; Lang, F. K(+) channel activation by all three isoforms of serum- and glucocorticoid-dependent protein kinase SGK (2002), Pflugers Arch., 445, 60-66.
[Matsubara 2001] Matsubara, A.; Wasson, J.C.; Donelan, S.S.; Welling, C.M.; Glaser, B.; Permutt, M.A. Isolation and characterization of the human AKT1 gene, identification of 13 single nucleotide polymorphisms (SNPs), and their lack of association with Type II diabetes (2001), Diabetologia, 44, 910-913.
[Brunet 2001] Brunet, A.; Park, J.; Tran, H.; Hu, L.S.; Hemmings, B.A.; Greenberg, M.E. Protein kinase SGK mediates survival signals by phosphorylating the forkhead transcription factor FKHRL1 (FOXO3a) (2001), Mol. Cell. Biol., 21, 952-965.
[Lang 2000] Lang, F.; Klingel, K.; Wagner, C.A.; et al Deranged transcriptional regulation of cell-volume-sensitive kinase hSGK in diabetic nephropathy (2000), Proc. Natl. Acad. Sci. USA, 97, 8157-8162.
[Waldegger 1997] Waldegger, S.; Barth, P.; Raber, G.; Lang, F. Cloning and characterization of a putative human serine/threonine protein kinase transcriptionally modified during anisotonic and isotonic alterations of cell volume (1997), Proc. Natl. Acad. Sci. USA, 94, 4440-4445.
[Cheng 1992] Cheng, J.Q.; Godwin, A.K.; Bellacosa, A.; Taguchi, T.; Franke, T.F.; Hamilton, T.C.; Tsichlis, P.N.; Testa, J.R. AKT2, a putative oncogene encoding a member of a subfamily of protein-serine/threonine kinases, is amplified in human ovarian carcinomas (1992), Proc. Natl. Acad. Sci. USA, 89, 9267-9271.
[Abidi 1999] Abidi, F.; Jacquot, S.; Lassiter, C.; Trivier, E.; Hanauer, A.; Schwartz, C.E. Novel mutations in Rsk-2, the gene for Coffin-Lowry syndrome (CLS) (1999), Eur. J. Hum. Genet., 7, 20-26.
[Jacquot 1998] Jacquot, S.; Merienne, K.; De Cesare, D.; Pannetier, S.; Mandel, J.L.; Sassone-Corsi, P.; Hanauer, A. Mutation analysis of the RSK2 gene in Coffin-Lowry patients: extensive allelic heterogeneity and a high rate of de novo mutations (1998), Am. J. Hum. Genet., 63, 1631-1640.
[Trivier 1996] Trivier, E.; De Cesare, D.; Jacquot, S.; Pannetier, S.; Zackai, E.; Young, I.; Mandel, J.L.; Sassone-Corsi, P.; Hanauer, A. Mutations in the kinase Rsk-2 associated with Coffin-Lowry syndrome (1996), Nature, 384, 567-570.
[Bjorbaek 1995] Bjorbaek, C.; Vik, T.A.; Echwald, S.M.; et al. Cloning of a human insulin-stimulated protein kinase (ISPK-1) gene and analysis of coding regions and mRNA levels of the ISPK-1 and the protein phosphatase-1 genes in muscle from NIDDM patients (1995), Diabetes, 44, 90-97.
[Gennarelli 1995] Gennarelli, M.; Lucarelli, M.; Zelano, G.; Pizzuti, A.; Novelli, G.; Dallapiccola, B. Different expression of the myotonin protein kinase gene in discrete areas of human brain (1995), Biochem. Biophys. Res. Commun., 216, 489-494.
[Shaw 1993] Shaw, D.J.; McCurrach, M.; Rundle, S.A.; Harley, H.G.; Crow, S.R.; Sohn, R.; Thirion, J.P.; Hamshere, M.G.; Buckler, A.J.; Harper, P.S.; et al. Genomic organization and transcriptional units at the myotonic dystrophy locus (1993), Genomics, 18, 673-679.
[Fu 1993] Fu, Y.H.; Friedman, D.L.; Richards, S.; Pearlman, J.A.; Gibbs, R.A.; Pizzuti, A.; Ashizawa, T.; Perryman, M.B.; Scarlato, G.; Fenwick, R.G., Jr.; et al. Decreased expression of myotonin-protein kinase messenger RNA and protein in adult form of myotonic dystrophy (1993), Science, 260, 235-238.
[Labeit 1995] Labeit, S.; Kolmerer, B. Titins: giant proteins in charge of muscle ultrastructure and elasticity (1995), Science, 270, 293-296.
[Gautel 1995] Gautel, M.; Castiglione Morelli, M.A.; Pfuhl, M.; Motta, A.; Pastore, A. A calmodulin-binding sequence in the C-terminus of human cardiac titin kinase (1995), Eur. J. Biochem., 230, 752-759.
[Taylor 1996] Taylor, L.K.; Wang, H.C.; Erikson, R.L. Newly identified stress-responsive protein kinases, Krs-1 and Krs-2 (1996), Proc. Natl. Acad. Sci. USA, 93, 10099-10104.
[Schultz 1994] Schultz, S.J.; Fry, A.M.; Sutterlin, C.; Ried, T.; Nigg, E.A. Cell cycle-dependent expression of Nek2, a novel human protein kinase related to the NIMA mitotic regulator of Aspergillus nidulans (1994), Cell Growth Differ., 5, 625-635.
[Schultz 1993] Schultz, S.J.; Nigg, E.A. Identification of 21 novel human protein kinases, including 3 members of a family related to the cell cycle regulator nimA of Aspergillus nidulans (1993), Cell Growth Differ., 4, 821-830.
[Pangilinan 1997] Pangilinan, F.; Li, Q.; Weaver, T.; Lewis, B.C.; Dang, C.V.; Spencer, F. Mammalian BUB1 protein kinases: map positions and in vivo expression (1997), Genomics, 46, 379-388.
[Cahill 1999] Cahill, D.P.; da Costa, L.T.; Carson-Walter, E.B.; Kinzler, K.W.; Vogelstein, B.; Lengauer, C. Characterization of MAD2B and other mitotic spindle checkpoint genes (1999), Genomics, 58, 181-187.
[Taylor 1998] Taylor, S.S.; Ha, E.; McKeon, F. The human homologue of Bub3 is required for kinetochore localization of Bub1 and a Mad3/Bub1-related protein kinase (1998), J. Cell. Biol., 142, 1-11.
[Ouyang 1998] Ouyang, B.; Lan, Z.; Meadows, J.; Pan, H.; Fukasawa, K.; Li, W.; Dai, W. Human Bub1: a putative spindle checkpoint kinase closely linked to cell proliferation (1998), Cell Growth Differ., 9, 877-885.
[Cahill 1998] Cahill, D.P.; Lengauer, C.; Yu, J.; Riggins, G.J.; Willson, J.K.; Markowitz, S.D.; Kinzler, K.W.; Vogelstein, B. Mutations of mitotic checkpoint genes in human cancers (1998), Nature, 392, 300-303.
[Davenport 1999] Davenport, J.W.; Fernandes, E.R.; Harris, L.D.; Neale, G.A.; Goorha, R. The mouse mitotic checkpoint gene bub1b, a novel bub1 family member, is expressed in a cell cycle-dependent manner (1999), Genomics, 55, 113-117.
[Chan 1998] Chan, G.K.; Schaar, B.T.; Yen, T.J. Characterization of the kinetochore binding domain of CENP-E reveals interactions with the kinetochore proteins CENP-F and hBUBR1 (1998), J. Cell. Biol., 143, 49-63.
[Ohta 2000] Ohta, S.; Takeuchi, M.; Deguchi, M.; Tsuji, T.; Gahara, Y.; Nagata, K. A novel transcriptional factor with Ser/Thr kinase activity involved in the transforming growth factor (TGF)-beta signalling pathway (2000), Biochem. J., 350, 395-404.
[Berson 1999] Berson, A.E.; Young, C.; Morrison, S.L.; Fujii, G.H.; Sheung, J.; Wu, B.; Bolen, J.B.; Burkhardt, A.L. Identification and characterization of a myristylated and palmitylated serine/threonine protein kinase (1999), Biochem. Biophys. Res. Commun., 259, 533-538.
[Ligos 1998] Ligos, J.M.; Gerwin, N.; Fernandez, P.; Gutierrez-Ramos, J.C.; Bernad, A. Cloning, expression analysis, and functional characterization of PKL12, a member of a new subfamily of ser/thr kinases (1998), Biochem. Biophys. Res. Commun., 249, 380-384.
[Hess 1998] Hess, G.F.; Drong, R.F.; Weiland, K.L.; Slightom, J.L.; Sclafani, R.A.; Hollingsworth, R.E. A human homolog of the yeast CDC7 gene is overexpressed in some tumors and transformed cell lines (1998), Gene, 211, 133-140.
[Jiang 1997] Jiang, W.; Hunter, T. Identification and characterization of a human protein kinase related to budding yeast Cdc7p (1997), Proc. Natl. Acad. Sci. USA, 94, 14320-14325.
[Sato 1997] Sato, N.; Arai, K.; Masai, H. Human and Xenopus cDNAs encoding budding yeast Cdc7-related kinases: in vitro phosphorylation of MCM subunits by a putative human homologue of Cdc7 (1997), EMBO J., 16, 4340-4351.
[Wang 2001b] Wang, P.J.; McCarrey, J.R.; Yang, F.; Page, D.C. An abundance of X-linked genes expressed in spermatogonia (2001), Nat. Genet., 27, 422-426.
[Aoki 2004] Aoki, M.; Yokota, T.; Sugiura, I.; Sasaki, C.; Hasegawa, T.; Okumura, C.; Ishiguro, K.; Kohno, T.; Sugio, S.; Matsuzaki, T. Structural insight into nucleotide recognition in tau-protein kinase I/glycogen synthase kinase 3 beta (2004), Acta Crystallogr. Sect. D, 60, 439-446.
[Chen 2005] Chen, X.; Lin, G.; Wei, Y.; Hexige, S.; Niu, Y.; Liu, L.; Yang, C.; Yu, L. TSSK5, a novel member of the testis-specific serine/threonine kinase family, phosphorylates CREB at Ser-133, and stimulates the CRE/CREB responsive pathway (2005), Biochem. Biophys. Res. Commun., 333, 742-749.
[Bain 2003] Bain, J.; McLauchlan, H.; Elliott, M.; Cohen, P. The specificities of protein kinase inhibitors: an update (2003), Biochem. J., 371, 199-204.
[Hofmann 2003] Hofmann, T.G.; Stollberg, N.; Schmitz, M.L.; Will, H. HIPK2 regulates transforming growth factor-beta-induced c-Jun NH(2)-terminal kinase activation and apoptosis in human hepatoma cells (2003), Cancer Res., 63, 8271-8277.
[Mottet 2005] Mottet, D.; Ruys, S.P.; Demazy, C.; Raes, M.; Michiels, C. Role for casein kinase 2 in the regulation of HIF-1 activity (2005), Int. J. Cancer, 117, 764-774.
[Mukai 2003] Mukai, H. The structure and function of PKN, a protein kinase having a catalytic domain homologous to that of PKC (2003), J. Biochem., 133, 17-27.
[Cho 2003] Cho, J.H.; Johnson, G.V. Glycogen synthase kinase 3beta phosphorylates tau at both primed and unprimed sites. Differential impact on microtubule binding (2003), J. Biol. Chem., 278, 187-193.
[Tamaskovic 2003] Tamaskovic, R.; Bichsel, S.J.; Rogniaux, H.; Stegert, M.R.; Hemmings, B.A. Mechanism of Ca2+-mediated regulation of NDR protein kinase through autophosphorylation and phosphorylation by an upstream kinase (2003), J. Biol. Chem., 278, 6710-6718.
[Roosbeek 2004] Roosbeek, S.; Peelman, F.; Verhee, A.; Labeur, C.; Caster, H.; Lensink, M.F.; Cirulli, C.; Grooten, J.; Cochet, C.; Vandekerckhove, J.; Amoresano, A.; Chimini, G.; Tavernier, J.; Rosseneu, M. Phosphorylation by protein kinase CK2 modulates the activity of the ATP binding cassette A1 transporter (2004), J. Biol. Chem., 279, 37779-37788.
[Hernandez 2004] Hernandez, F.; Perez, M.; Lucas, J.J.; Mata, A.M.; Bhat, R.; Avila, J. Glycogen synthase kinase-3 plays a crucial role in tau exon 10 splicing and intranuclear distribution of SC35. Implications for Alzheimer's disease (2004), J. Biol. Chem., 279, 3801-3806.
[Cho 2004] Cho, J.H.; Johnson, G.V. Glycogen synthase kinase 3 beta induces caspase-cleaved tau aggregation in situ (2004), J. Biol. Chem., 279, 54716-54723.
[Stoothoff 2005] Stoothoff, W.H.; Cho, J.H.; McDonald, R.P.; Johnson, G.V. FRAT-2 preferentially increases glycogen synthase kinase 3 beta-mediated phosphorylation of primed sites, which results in enhanced tau phosphorylation (2005), J. Biol. Chem., 280, 270-276.
[Kenyon 2003] Kenyon, T.K.; Homan, E.; Storlie, J.; Ikoma, M.; Grose, C. Comparison of varicella-zoster virus ORF47 protein kinase and casein kinase II and their substrates (2003), J. Med. Virol., 70 Suppl 1, S95-102.
[Zhang 2006] Zhang, Y.; Li, H.L.; Wang, D.L.; Liu, S.J.; Wang, J.Z. A transitory activation of protein kinase-A induces a sustained tau hyperphosphorylation at multiple sites in N2a cells-imply a new mechanism in Alzheimer pathology (2006), J. Neural Transm., 2, 1-11.
[Coito 2004] Coito, C.; Diamond, D.L.; Neddermann, P.; Korth, M.J.; Katze, M.G. High-throughput screening of the yeast kinome: identification of human serine/threonine protein kinases that phosphorylate the hepatitis C virus NS5A protein (2004), J. Virol., 78, 3502-3513.
[Auer 2005] Auer, A.; von Blume, J.; Sturany, S.; von Wichert, G.; Van Lint, J.; Vandenheede, J.; Adler, G.; Seufferlein, T. Role of the regulatory domain of protein kinase D2 in phorbol ester binding, catalytic activity, and nucleocytoplasmic shuttling (2005), Mol. Biol. Cell, 16, 4375-4385.
[Lambourne 2005] Lambourne, S.L.; Sellers, L.A.; Bush, T.G.; Choudhury, S.K.; Emson, P.C.; Suh, Y.H.; Wilkinson, L.S. Increased tau phosphorylation on mitogen-activated protein kinase consensus sites and cognitive decline in transgenic models for Alzheimer's disease and FTDP-17: evidence for distinct molecular processes underlying tau abnormalities (2005), Mol. Cell. Biol., 25, 278-293.
[Spiridonov 2005] Spiridonov, N.A.; Wong, L.; Zerfas, P.M.; Starost, M.F.; Pack, S.D.; Paweletz, C.P.; Johnson, G.R. Identification and characterization of SSTK, a serine/threonine protein kinase essential for male fertility (2005), Mol. Cell. Biol., 25, 4250-4261.
[Willets 2003] Willets, J.M.; Mistry, R.; Nahorski, S.R.; Challiss, R.A. Specificity of G protein-coupled receptor kinase 6-mediated phosphorylation and regulation of single-cell M3 muscarinic acetylcholine receptor signaling (2003), Mol. Pharmacol., 64, 1059-1068.
[Ahn 2006] Ahn, B.H.; Min, G.; Bae, Y.S.; Min do, S. Phospholipase D is activated and phosphorylated by casein kinase-II in human U87 astroglioma cells (2006), Exp. Mol. Med., 38, 55-62.
[Pagano 2006] Pagano, M.A.; Cesaro, L.; Meggio, F.; Pinna, L.A. Protein kinase CK2: a newcomer in the druggable kinome (2006), Biochem. Soc. Trans., 34, 1303-1306.
[Yan 2007] Yan, Y.; Nguyen, H.; Dalmasso, G.; Sitaraman, S.V.; Merlin, D. Cloning and characterization of a new intestinal inflammation-associated colonic epithelial Ste20-related protein kinase isoform (2007), Biochim. Biophys. Acta, 1769, 106-116.
[Duncan 2008] Duncan, J.S.; Litchfield, D.W. Too much of a good thing: The role of protein kinase CK2 in tumorigenesis and prospects for therapeutic inhibition of CK2 (2008), Biochim. Biophys. Acta, 1784, 33-47.
[Haraga 2006] Haraga, A.; Miller, S.I. A Salmonella type III secretion effector interacts with the mammalian serine/threonine protein kinase PKN1 (2006), Cell. Microbiol., 8, 837-846.
[Laramas 2007] Laramas, M.; Pasquier, D.; Filhol, O.; Ringeisen, F.; Descotes, J.L.; Cochet, C. Nuclear localization of protein kinase CK2 catalytic subunit (CK2alpha) is associated with poor prognostic factors in human prostate cancer (2007), Eur. J. Cancer, 43, 928-934.
[Price 2006] Price, M.A. CKI, there's more than one: casein kinase I family members in Wnt and Hedgehog signaling (2006), Genes Dev., 20, 399-410.
[Guerra 2006] Guerra, B. Protein kinase CK2 subunits are positive regulators of AKT kinase (2006), Int. J. Oncol., 28, 685-693.
[Hanger 2007] Hanger, D.P.; Byers, H.L.; Wray, S.; Leung, K.Y.; Saxton, M.J.; Seereeram, A.; Reynolds, C.H.; Ward, M.A.; Anderton, B.H. Novel phosphorylation sites in tau from Alzheimer brain support a role for casein kinase 1 in disease pathogenesis (2007), J. Biol. Chem., 282, 23645-23654.
[Foster 2006] Foster, K.S.; McCrary, W.J.; Ross, J.S.; Wright, C.F. Members of the hSWI/SNF chromatin remodeling complex associate with and are phosphorylated by protein kinase B/Akt (2006), Oncogene, 25, 4605-4612.
[Bolanos-Garcia 2006] Bolanos-Garcia, V.M.; Fernandez-Recio, J.; Allende, J.E.; Blundell, T.L. Identifying interaction motifs in CK2beta - a ubiquitous kinase regulatory subunit (2006), Trends Biochem. Sci., 31, 654-661.
[Caples 2006] Caples, M.J.; Clements, J.E.; Barber, S.A. Protein kinase CK2 phosphorylates the Nef protein from a neurovirulent simian immunodeficiency virus (2006), Virology, 348, 156-164.
[Kotliarova 2008] Kotliarova, S.; Pastorino, S.; Kovell, L.C.; Kotliarov, Y.; Song, H.; Zhang, W.; Bailey, R.; Maric, D.; Zenklusen, J.C.; Lee, J.; Fine, H.A. Glycogen synthase kinase-3 inhibition induces glioma cell death through c-MYC, nuclear factor-kappaB, and glucose regulation (2008), Cancer Res., 68, 6643-6651.
[Mills 2008] Mills, S.J.; Vandeput, F.; Trusselle, M.N.; Safrany, S.T.; Erneux, C.; Potter, B.V. Benzene polyphosphates as tools for cell signalling: inhibition of inositol 1,4,5-trisphosphate 5-phosphatase and interaction with the pH domain of protein kinase Balpha (2008), ChemBioChem, 9, 1757-1766.
[Cozzone 2008] Cozzone, D.; Froejdoe, S.; Disse, E.; Debard, C.; Laville, M.; Pirola, L.; Vidal, H. Isoform-specific defects of insulin stimulation of Akt/protein kinase B (PKB) in skeletal muscle cells from type 2 diabetic patients (2008), Diabetologia, 51, 512-521.
[Oh 2008] Oh, Y.; Herbst, R.S.; Burris, H.; Cleverly, A.; Musib, L.; Lahn, M.; Bepler, G. Enzastaurin, an oral serine/threonine kinase inhibitor, as second- or third-line therapy of non-small-cell lung cancer (2008), J. Clin. Oncol., 26, 1135-1141.
[Enomoto 2008] Enomoto, A.; Kido, N.; Ito, M.; Morita, A.; Matsumoto, Y.; Takamatsu, N.; Hosoi, Y.; Miyagawa, K. Negative regulation of MEKK1/2 signaling by serine-threonine kinase 38 (STK38) (2008), Oncogene, 27, 1930-1938.
[Keshwani 2008] Keshwani, M.M.; Ross, D.B.; Ragan, T.J.; Harris, T.K. Baculovirus-mediated expression, purification, and characterization of a fully activated catalytic kinase domain construct of the 70 kDa 40S ribosomal protein S6 kinase-1 alphaII isoform (S6K1alphaII) (2008), Protein Expr. Purif., 58, 32-41.
[Chen 2008] Chen, H.; Van Duyne, R.; Zhang, N.; Kashanchi, F.; Zeng, C. A novel binding pocket of cyclin-dependent kinase 2 (2008), Proteins, 74, 122-132.
[Brown 2010] Brown, D.A.; Yule, D.I. Protein kinase A regulation of P2X(4) receptors: Requirement for a specific motif in the C-terminus (2010), Biochim. Biophys. Acta, 1803, 275-287.
[Bialik 2010] Bialik, S.; Kimchi, A. Lethal weapons: DAP-kinase, autophagy and cell death DAP-kinase regulates autophagy (2010), Curr. Opin. Cell Biol., 22, 199-205.
[Swords 2010] Swords, R.; Mahalingam, D.; ODwyer, M.; Santocanale, C.; Kelly, K.; Carew, J.; Giles, F. Cdc7 kinase - a new target for drug development (2010), Eur. J. Cancer, 46, 33-40.
[Anand 2009] Anand, V.S.; Reichling, L.J.; Lipinski, K.; Stochaj, W.; Duan, W.; Kelleher, K.; Pungaliya, P.; Brown, E.L.; Reinhart, P.H.; Somberg, R.; Hirst, W.D.; Riddle, S.M.; Braithwaite, S.P. Investigation of leucine-rich repeat kinase 2: enzymological properties and novel assays (2009), FEBS J., 276, 466-478.
[Bi 2009] Bi, J.; Lau, S.H.; Hu, L.; Rao, H.L.; Liu, H.B.; Zhan, W.H.; Chen, G.; Wen, J.M.; Wang, Q.; Li, B.; Guan, X.Y. Downregulation of ZIP kinase is associated with tumor invasion, metastasis and poor prognosis in gastric cancer (2009), Int. J. Cancer, 124, 1587-1593.
[Lee 2010] Lee, C.H.; Liu, C.M.; Wen, C.C.; Chang, S.M.; Hwu, H.G. Genetic copy number variants in sib pairs both affected with schizophrenia (2010), J. Biomed. Sci., 17, 2-2.
[Aliagas-Martin 2009] Aliagas-Martin, I.; Burdick, D.; Corson, L.; Dotson, J.; Drummond, J.; Fields, C.; Huang, O.W.; Hunsaker, T.; Kleinheinz, T.; Krueger, E.; Liang, J.; Moffat, J.; Phillips, G.; Pulk, R.; Rawson, T.E.; Ultsch, M.; Walker, L.; Wiesmann, C.; Zhang, B.; Zhu, B.Y.; Cochran, A.G. A class of 2,4-bisanilinopyrimidine Aurora A inhibitors with unusually high selectivity against Aurora B (2009), J. Med. Chem., 52, 3300-3307.
[Eiseler 2009] Eiseler, T.; Doeppler, H.; Yan, I.K.; Kitatani, K.; Mizuno, K.; Storz, P. Protein kinase D1 regulates cofilin-mediated F-actin reorganization and cell motility via slingshot (2009), Nat. Cell Biol., 11, 545-556.
[Maloverjan 2010] Maloverjan, A.; Piirsoo, M.; Michelson, P.; Kogerman, P.; Osterlund, T. Identification of a novel serine/threonine kinase ULK3 as a positive regulator of Hedgehog pathway (2010), Exp. Cell Res., 316, 627-637.
[Cheong 2011] Cheong, J.; Virshup, D. Casein kinase 1: complexity in the family (2011), Int. J. Biochem. Cell Biol., 43, 465-469.
[Lin C.; Tsai S.C.; Tseng M.T.; Peng S.F.; Kuo S.C.; Lin M.W.; Hsu Y.M.; Lee M.R.; Amagaya S.; Huang W.W.; Wu T.S.; Yang J.S. 2013] Lin C.; Tsai S.C.; Tseng M.T.; Peng S.F.; Kuo S.C.; Lin M.W.; Hsu Y.M.; Lee M.R.; Amagaya S.; Huang W.W.; Wu T.S.; Yang J.S. AKT serine/threonine protein kinase modulates baicalin-triggered autophagy in human bladder cancer T24 cells (2013), Int. J. Oncol., 42, 993-1000.
[Calamaras 2012] Calamaras, T.; Lee, C.; Lan, F.; Ido, Y.; Siwik, D.; Colucci, W. Post-translational modification of serine/threonine kinase LKB1 via adduction of the reactive lipid species 4-hydroxy-trans-2-nonenal (HNE) at lysine residue 97 directly inhibits kinase activity (2012), J. Biol. Chem., 287, 42400-42406.
[Asano 2011] Asano, J.; Nakano, A.; Oda, A.; Amou, H.; Hiasa, M.; Takeuchi, K.; Miki, H.; Nakamura, S.; Harada, T.; Fujii, S.; Kagawa, K.; Endo, I.; Yata, K.; Sakai, A.; Ozaki, S.; Matsumoto, T.; Abe, M. The serine/threonine kinase Pim-2 is a novel anti-apoptotic mediator in myeloma cells (2011), Leukemia, 25, 1182-1188.
[Matheny 2016] Matheny, R.W.; Geddis, A.V.; Abdalla, M.N.; Leandry, L.A. Phosphatidylinositol 3-kinase p110alpha mediates phosphorylation of AMP-activated protein kinase in myoblasts (2016), Biochem. Biophys. Res. Commun., 469, 1117-1122.
[Hu 2015] Hu, L.; Chen, H.; Cai, J.; Zhang, Y.; Qi, C.; Gong, H.; Zhai, Y.; Fu, H.; Yang, G.; Gao, C. Serine threonine tyrosine kinase 1 is a potential prognostic marker in colorectal cancer (2015), BMC Cancer, 15, 246.
[Kim 2016] Kim, S.; Ezhilarasan, R.; Phillips, E.; Gallego-Perez, D.; Sparks, A.; Taylor, D.; Ladner, K.; Furuta, T.; Sabit, H.; Chhipa, R.; Cho, J.; Mohyeldin, A.; Beck, S.; Kurozumi, K.; Kuroiwa, T.; Iwata, R.; Asai, A.; Kim, J.; Sulman, E.; Cheng, S.; Lee, L.; Na Serine/threonine kinase MLK4 determines mesenchymal identity in glioma stem cells in an NF-kappaB-dependent manner (2016), Cancer Cell, 29, 201-213.
[Enerbaeck 2015a] Enerbaeck, S. Casein kinase 2 - A kinase that inhibits brown fat formation (2015), Cell Metab., 22, 958-959.
[Fukasawa 2015a] Fukasawa, T.; Enomoto, A.; Miyagawa, K. Serine-threonine kinase 38 regulates CDC25A stability and the DNA damage-induced G2/M checkpoint (2015), Cell. Signal., 27, 1569-1575.
[Watson 2016] Watson, L.J.; Alexander, K.M.; Mohan, M.L.; Bowman, A.L.; Mangmool, S.; Xiao, K.; Naga Prasad, S.V.; Rockman, H.A. Phosphorylation of Src by phosphoinositide 3-kinase regulates beta-adrenergic receptor-mediated EGFR transactivation (2016), Cell. Signal., 28, 1580-1592.
[Sommer 2013] Sommer, L.; Schaad, M.; Dames, S. NMR- and circular dichroism-monitored lipid binding studies suggest a general role for the FATC domain as membrane anchor of phosphatidylinositol 3-kinase-related kinases (PIKK) (2013), J. Biol. Chem., 288, 20046-20063.
[Somoza 2015] Somoza, J.R.; Koditek, D.; Villasenor, A.G.; Novikov, N.; Wong, M.H.; Liclican, A.; Xing, W.; Lagpacan, L.; Wang, R.; Schultz, B.E.; Papalia, G.A.; Samuel, D.; Lad, L.; McGrath, M.E. Structural, biochemical, and biophysical characterization of idelalisib binding to phosphoinositide 3-kinase delta (2015), J. Biol. Chem., 290, 8439-8446.
[Mohl 2016a] Mohl, B.; Roy, P. Cellular casein kinase 2 and protein phosphatase 2A modulate replication site assembly of bluetongue virus (2016), J. Biol. Chem., 291, 14566-14574.
[Chan 2016] Chan, T.; Cheung, F.; Zheng, J.; Lu, X.; Zhu, L.; Grewal, T.; Murray, M.; Zhou, F. Casein kinase 2 is a novel regulator of the human organic anion transporting polypeptide 1A2 (OATP1A2) trafficking (2016), Mol. Pharm., 13, 144-154.
[Cerda 2015a] Cerda, O.; Caceres, M.; Park, K.; Leiva-Salcedo, E.; Romero, A.; Varela, D.; Trimmer, J.; Stutzin, A. Casein kinase-mediated phosphorylation of serine 839 is necessary for basolateral localization of the Ca2+-activated non-selective cation channel TRPM4 (2015), Pflugers Arch., 467, 1723-1732.
[Thomas 2013] Thomas, D.; Powell, J.A.; Green, B.D.; Barry, E.F.; Ma, Y.; Woodcock, J.; Fitter, S.; Zannettino, A.C.; Pitson, S.M.; Hughes, T.P.; Lopez, A.F.; Shepherd, P.R.; Wei, A.H.; Ekert, P.G.; Guthridge, M.A. Protein kinase activity of phosphoinositide 3-kinase regulates cytokine-dependent cell survival (2013), PLoS Biol., 11, e1001515.
[Herhaus 2015a] Herhaus, L.; Perez-Oliva, A.; Cozza, G.; Gourlay, R.; Weidlich, S.; Campbell, D.; Pinna, L.; Sapkota, G. Casein kinase 2 (CK2) phosphorylates the deubiquitylase OTUB1 at Ser16 to trigger its nuclear localization (2015), Sci. Signal., 8, ra35.
[An 2013a] An, N.; Lin, Y.; Mahajan, S.; Kellner, J.; Wang, Y.; Li, Z.; Kraft, A.; Kang, Y. Pim1 serine/threonine kinase regulates the number and functions of murine hematopoietic stem cells (2013), Stem Cells, 31, 1202-1212.
[Aramini 2015] Aramini, J.; Vorobiev, S.; Tuberty, L.; Janjua, H.; Campbell, E.; Seetharaman, J.; Su, M.; Huang, Y.; Acton, T.; Xiao, R.; Tong, L.; Montelione, G. The RAS-binding domain of human BRAF protein serine/threonine kinase exhibits allosteric conformational changes upon binding HRAS (2015), Structure, 23, 1382-1393.
[Chai 2015a] Chai, J.; Wang, S.; Han, D.; Dong, W.; Xie, C.; Guo, H. MicroRNA-455 inhibits proliferation and invasion of colorectal cancer by targeting RAF proto-oncogene serine/threonine-protein kinase (2015), Tumor Biol., 36, 1313-1321.
[Enerbaeck 2015b] Enerbaeck, S. Casein kinase 2 - a kinase that inhibits brown fat formation (2015), Cell Metab., 22, 958-959 .
[Fukasawa 2015b] Fukasawa, T.; Enomoto, A.; Miyagawa, K. Serine-threonine kinase 38 regulates CDC25A stability and the DNA damage-induced G2/M checkpoint (2015), Cell. Signal., 27, 1569-1575 .
[Mohl 2016b] Mohl, B.; Roy, P. Cellular casein kinase 2 and protein phosphatase 2A modulate replication site assembly of bluetongue virus (2016), J. Biol. Chem., 291, 14566-14574 .
[Cerda 2015b] Cerda, O.; Caceres, M.; Park, K.; Leiva-Salcedo, E.; Romero, A.; Varela, D.; Trimmer, J.; Stutzin, A. Casein kinase-mediated phosphorylation of serine 839 is necessary for basolateral localization of the Ca2+-activated non-selective cation channel TRPM4 (2015), Pflugers Arch., 467, 1723-1732 .
[Herhaus 2015b] Herhaus, L.; Perez-Oliva, A.; Cozza, G.; Gourlay, R.; Weidlich, S.; Campbell, D.; Pinna, L.; Sapkota, G. Casein kinase 2 (CK2) phosphorylates the deubiquitylase OTUB1 at Ser16 to trigger its nuclear localization (2015), Sci. Signal., 8, ra35.
[An 2013b] An, N.; Lin, Y.; Mahajan, S.; Kellner, J.; Wang, Y.; Li, Z.; Kraft, A.; Kang, Y. Pim1 serine/threonine kinase regulates the number and functions of murine hematopoietic stem cells (2013), Stem Cells, 31, 1202-1212 .
[Chai 2015b] Chai, J.; Wang, S.; Han, D.; Dong, W.; Xie, C.; Guo, H. MicroRNA-455 inhibits proliferation and invasion of colorectal cancer by targeting RAF proto-oncogene serine/threonine-protein kinase (2015), Tumor Biol., 36, 1313-1321 .
[Kim 2020] Kim, H.; Han, Y.; Lee, J.; Lee, S. Casein kinase 2alpha enhances 5-fluorouracil resistance in colorectal cancer cells by inhibiting endoplasmic reticulum stress (2020), Anticancer Res., 40, 1419-1426 .
[Roach 2018] Roach, B.; Ngo, J.; Limso, C.; Oloja, K.; Bhandari, D. Identification and characterization of a novel phosphoregulatory site on cyclin-dependent kinase 5 (2018), Biochem. Biophys. Res. Commun., 504, 753-758 .
[Hawkinson 2017] Hawkinson, J.; Sinville, R.; Mudaliar, D.; Shetty, J.; Ward, T.; Herr, J.; Georg, G. Potent pyrimidine and pyrrolopyrimidine inhibitors of testis-specific serine/threonine kinase 2 (TSSK2) (2017), ChemMedChem, 12, 1857-1865 .
[Rozpedek 2019] Rozpedek, W.; Pytel, D.; Nowak-Zdunczyk, A.; Lewko, D.; Wojtczak, R.; Diehl, J.; Majsterek, I. Breaking the DNA damage response via serine/threonine kinase inhibitors to improve cancer treatment (2019), Curr. Med. Chem., 26, 1425-1445 .
[Su 2020] Su, Y.; Song, P.; Wang, H.; Hu, B.; Wang, J.; Cheng, M. Precise design of highly isoform-selective p21-activated kinase 4 inhibitors computational insights into the selectivity mechanism through molecular dynamics simulation and binding free energy calculation (2020), J. Biomol. Struct. Dyn., 38, 3825-3837 .
[Dick 2020] Dick, S.; Federico, S.; Hughes, S.; Pye, V.; OReilly, N.; Cherepanov, P. Structural basis for the activation and target site specificity of CDC7 kinase (2020), Structure, 28, 954-962.e4 .